Organism: Homo sapiens
Source: CellPhoneDB, flag

Members (812):
ABCA1, ACKR1, ACKR2, ACKR3, ACKR4, ACVR1, ACVR1B, ACVR1C, ACVR2A, ACVR2B, ACVRL1, ADCYAP1R1, ADGRA2, ADGRB1, ADGRB2, ADGRB3, ADGRE2, ADGRE5, ADGRG1, ADGRG6, ADGRL1, ADGRL2, ADGRL3, ADIPOR1, ADIPOR2, ADORA1, ADORA2A, ADORA2B, ADORA3, ADRA1A, ADRA1B, ADRA1D, ADRA2A, ADRA2B, ADRA2C, ADRB1, ADRB2, ADRB3, AGRN, AGTR1, AGTR2, ALCAM, ALK, AMHR2, APLNR, APLP2, APOBR, APP, ATP6AP2, AVPR1A
AVPR1B, AVPR2, AXL, B2M, BCR, BDKRB1, BDKRB2, BMPR1A, BMPR1B, BMPR2, BOC, BSG, BST2, BTC, BTLA, C3AR1, C5AR1, C5AR2, CADM1, CADM3, CADM4, CALCR, CALCRL, CATSPER1, CATSPER2, CATSPER3, CATSPER4, CATSPERD, CCKAR, CCKBR, CCR1, CCR10, CCR2, CCR3, CCR4, CCR5, CCR6, CCR7, CCR8, CCR9, CCRL2, CD160, CD177, CD1B, CD1D, CD2, CD200, CD200R1, CD209, CD22
CD226, CD24, CD244, CD248, CD27, CD274, CD276, CD28, CD320, CD34, CD36, CD38, CD40, CD40LG, CD44, CD46, CD47, CD48, CD52, CD55, CD58, CD6, CD72, CD74, CD80, CD86, CD8A, CD8B, CD93, CD96, CD99, CDH1, CDH2, CDH3, CDH5, CDH6, CDH7, CDON, CEACAM1, CEACAM5, CEACAM6, CEACAM8, CELSR3, CFC1, CHL1, CHRM1, CHRM2, CHRM3, CHRM4, CHRM5
CHRNA1, CHRNA2, CHRNA3, CHRNA4, CHRNA5, CHRNA6, CHRNA7, CHRNB1, CHRNB2, CHRNB3, CHRNB4, CHRND, CHRNE, CHRNG, CLEC2A, CLEC2B, CLEC2D, CLEC4M, CLSTN1, CLSTN2, CLSTN3, CMKLR1, CMKLR2, CNR1, CNR2, CNTFR, CNTN1, COL13A1, CR2, CRHR1, CRHR2, CRIPTO, CRLF2, CRTAM, CSF1, CSF1R, CSF2RA, CSF2RB, CSF3R, CSPG4, CTLA4, CUBN, CX3CL1, CX3CR1, CXCL16, CXCR1, CXCR2, CXCR3, CXCR4, CXCR5
CXCR6, CYSLTR1, CYSLTR2, DAG1, DAGLA, DAGLB, DCC, DHH, DIO3, DLK1, DLL1, DLL3, DLL4, DPEP1, DPP4, DRD1, DRD2, DRD3, DRD4, DRD5, DSC1, DSC2, DSC3, DSCAM, DSG1, DSG2, EDNRA, EDNRB, EFNA1, EFNA2, EFNA3, EFNA4, EFNA5, EFNB1, EFNB2, EFNB3, EGFR, ENTPD1, EPHA1, EPHA2, EPHA3, EPHA4, EPHA5, EPHA7, EPHA8, EPHB1, EPHB2, EPHB3, EPHB4, EPHB6
EPOR, ERBB2, ERBB3, ERBB4, EREG, ESAM, F11R, F2R, F2RL2, F2RL3, FAS, FASLG, FCER2, FCGRT, FGFR1, FGFR2, FGFR3, FGFR4, FLRT1, FLRT2, FLRT3, FLT1, FLT3, FLT3LG, FLT4, FPR1, FPR2, FPR3, FSHR, FZD1, FZD10, FZD2, FZD3, FZD4, FZD5, FZD6, FZD7, FZD8, FZD9, GABBR1, GABBR2, GABRA1, GABRA2, GABRA3, GABRA4, GABRA5, GABRA6, GABRB2, GABRB3, GABRD
GABRE, GABRG2, GABRQ, GAD2, GALR1, GALR2, GALR3, GAS1, GCGR, GDF5, GFRA1, GFRA2, GFRA3, GFRA4, GGT1, GHR, GHRHR, GHSR, GIPR, GJA1, GJA3, GJA5, GJC1, GLG1, GLP1R, GLP2R, GLRA1, GLRA2, GLRB, GNRHR, GNRHR2, GP1BA, GP1BB, GPC3, GPER1, GPR143, GPR15, GPR151, GPR17, GPR37, GPR37L1, GPR39, GPR55, GPR75, GRIA1, GRIA2, GRIA3, GRIA4, GRID2, GRIK1
GRIK2, GRIK3, GRIK4, GRIK5, GRIN1, GRIN2A, GRIN2B, GRIN2C, GRIN2D, GRM1, GRM2, GRM3, GRM4, GRM5, GRM6, GRM7, GRM8, GRPR, HAVCR2, HBEGF, HCRTR1, HCRTR2, HCST, HEBP1, HFE, HLA-A, HLA-B, HLA-C, HLA-E, HLA-F, HLA-G, HRH1, HRH2, HRH3, HRH4, HTR1A, HTR1B, HTR1D, HTR1E, HTR1F, HTR2A, HTR2B, HTR2C, HTR3A, HTR3B, HTR3C, HTR3D, HTR3E, HTR4, HTR5A
HTR6, HTR7, ICAM1, ICAM2, ICAM3, ICAM4, ICOS, ICOSLG, IFNAR1, IFNAR2, IFNGR1, IFNGR2, IFNLR1, IGF1R, IGF2R, IGFLR1, IHH, IL10RA, IL10RB, IL11RA, IL12RB1, IL12RB2, IL13RA1, IL13RA2, IL15RA, IL17RA, IL17RB, IL17RC, IL17RE, IL18R1, IL18RAP, IL1R1, IL1R2, IL1RAP, IL1RAPL1, IL1RL1, IL1RL2, IL20RA, IL20RB, IL21R, IL22RA1, IL23R, IL27RA, IL2RA, IL2RB, IL2RG, IL3RA, IL4R, IL5RA, IL6R
IL6ST, IL7R, IL9R, INSR, ITGA1, ITGA10, ITGA11, ITGA2, ITGA2B, ITGA3, ITGA4, ITGA5, ITGA6, ITGA7, ITGA8, ITGA9, ITGAD, ITGAE, ITGAL, ITGAM, ITGAV, ITGAX, ITGB1, ITGB2, ITGB3, ITGB4, ITGB5, ITGB6, ITGB7, ITGB8, JAG1, JAG2, JAM2, JAM3, JAML, KDR, KIR2DL1, KIR2DL3, KIR2DL5A, KIR3DL1, KIR3DL2, KIR3DS1, KISS1R, KIT, KITLG, KL, KLB, KLRB1, KLRC1, KLRC2
KLRC3, KLRD1, KLRF1, KLRF2, KLRG1, KLRK1, L1CAM, LAG3, LAIR1, LCK, LEPR, LGR4, LGR5, LGR6, LHCGR, LIFR, LILRA4, LILRB1, LILRB2, LILRB4, LPAR1, LPAR2, LPAR3, LRFN4, LRFN5, LRP4, LRP5, LRP6, LRP8, LRRC4B, LRRC4C, LRRTM1, LRRTM2, LRRTM3, LRRTM4, LTB4R, LTB4R2, LTBR, MADCAM1, MC1R, MC2R, MC3R, MC4R, MC5R, MCHR1, MCHR2, MERTK, MET, MICA, MICB
MLNR, MPL, MPZL1, MRC1, MST1R, MTNR1A, MTNR1B, MUSK, NCAM1, NCR3, NCR3LG1, NECTIN1, NECTIN2, NECTIN3, NECTIN4, NGFR, NLGN1, NLGN2, NLGN3, NLGN4X, NLGN4Y, NMBR, NMUR1, NMUR2, NOTCH1, NOTCH2, NOTCH3, NOTCH4, NPBWR1, NPBWR2, NPFFR1, NPFFR2, NPR1, NPSR1, NPY1R, NPY2R, NPY4R, NPY5R, NRCAM, NRG1, NRG2, NRG3, NRG4, NRP1, NRP2, NRXN1, NRXN2, NRXN3, NT5E, NTRK1
NTRK2, NTRK3, NTSR1, NTSR2, OLR1, OPRD1, OPRK1, OPRL1, OPRM1, OSMR, OXER1, OXTR, PDCD1, PDCD1LG2, PDGFC, PDGFRA, PDGFRB, PECAM1, PIGR, PILRA, PLAUR, PLXNA1, PLXNA2, PLXNA3, PLXNA4, PLXNB1, PLXNB2, PLXNB3, PLXNC1, PLXND1, PODXL, PODXL2, PRLHR, PRLR, PROKR1, PROKR2, PTGDR, PTGDR2, PTGER1, PTGER2, PTGER3, PTGER4, PTGFR, PTGIR, PTH1R, PTH2R, PTPRC, PTPRD, PTPRF, PTPRS
PTPRZ1, PVR, QRFPR, RAET1E, RAET1G, RAET1L, RAMP1, RAMP2, RAMP3, RET, ROBO1, ROBO2, ROBO3, ROR1, ROR2, RTN4R, RXFP1, RXFP2, RXFP3, RXFP4, RYK, S1PR2, SCARA5, SCTR, SDC1, SDC2, SELE, SELL, SELP, SELPLG, SEMA4A, SEMA4C, SEMA4D, SEMA4G, SEMA5A, SEMA6A, SEMA6D, SEMA7A, SHH, SIGIRR, SIGLEC1, SIGLEC10, SIGLEC15, SIRPA, SIRPB1, SIRPG, SLC10A4, SLC16A1, SLC17A6, SLC17A7
SLC17A8, SLC1A1, SLC1A2, SLC1A3, SLC1A5, SLC1A6, SLC1A7, SLC22A17, SLC29A1, SLC29A2, SLC29A3, SLC29A4, SLC5A7, SLC6A1, SLC6A11, SLC6A12, SLC6A13, SLC6A2, SLC6A3, SLC6A4, SLC6A5, SLC6A6, SLC6A8, SLC6A9, SLITRK1, SLITRK2, SLITRK3, SLITRK4, SLITRK5, SLITRK6, SORL1, SORT1, SPN, SSTR1, SSTR2, SSTR3, SSTR4, SSTR5, STRA6, SUSD2, TAAR1, TACR1, TACR2, TACR3, TAX1BP3, TBXA2R, TEK, TENM1, TENM2, TENM3
TENM4, TFR2, TFRC, TGFA, TGFB3, TGFBR1, TGFBR2, TGFBR3, THBD, THY1, TIGIT, TLR8, TMEM219, TNF, TNFRSF10A, TNFRSF10B, TNFRSF10C, TNFRSF10D, TNFRSF11A, TNFRSF12A, TNFRSF13B, TNFRSF13C, TNFRSF14, TNFRSF17, TNFRSF18, TNFRSF1A, TNFRSF1B, TNFRSF21, TNFRSF25, TNFRSF4, TNFRSF8, TNFRSF9, TNFSF10, TNFSF11, TNFSF12, TNFSF13B, TNFSF14, TNFSF15, TNFSF18, TNFSF4, TNFSF8, TNFSF9, TREM2, TREML2, TRHR, TSHR, TYRO3, TYROBP, ULBP1, ULBP2
ULBP3, UNC5A, UNC5B, UNC5C, UNC5D, UTS2R, VCAM1, VIPR1, VIPR2, VLDLR, VSIR, XCR1

Category: transmembrane